Type: protein
Organism: Homo sapiens

Curated causal relations that act on it:
- JAKMIP1 (Janus kinase and microtubule-interacting protein 1) up-regulates the quantity of [this protein] (indirect).
  Evidence (PMID 14718537; Chlorocebus aethiops, COS cell): Reduction in the Marlin-1 protein levels interferes with the translation, assembly, or stability of GABAB receptors during the maturation of cortical neurons.
- KIF5B (Kinesin-1 heavy chain) up-regulates the activity of [this protein] by relocalization.
  Evidence (PMID 17532644; Mus musculus): GABABR1 co-immunoprecipitated with Marlin-1 and kinesin-I, providing evidence for the existence of a complex between these proteins. Kinesin-I modulates GABAB receptor transport.
- CAMK2A (Calcium/calmodulin-dependent protein kinase type II subunit alpha) down-regulates [this protein] by phosphorylation at Ser868 (ITRGEWQsEAQDTMK).
  Evidence (PMID 20643921; Homo sapiens, neuron, brain): Nmda-dependent internalization of gabab receptors requires activation of ca2+/calmodulin-dependent protein kinase ii (camkii), which associates with gabab receptors in vivo and phosphorylates serine 867 (s867) in the intracellular c terminus of the gabab1 subunit.
- CAMK2B (Calcium/calmodulin-dependent protein kinase type II subunit beta) destabilizes [this protein] by phosphorylation at Thr873 (WQSEAQDtMKTGSST), Ser868 (ITRGEWQsEAQDTMK).
  Evidence (PMID 37686242; Homo sapiens, HEK-293 cell): ERK1/2 and CaMKIIβ mediated phosphorylation of GABAB1 at serine 867 (S867) and threonine 872 (T872). We found that, in addition to CaMKIIβ, also ERK1/2 is involved in the degradation pathway of GABAB receptors under physiological and ischemic conditions. In contrast to our previous view, CaMKIIβ does not appear to directly phosphorylate S867. Instead, the data support a mechanism in which CaMKIIβ activates ERK1/2, which then phosphorylates S867 and T872 in GABAB1.
- ERK1/2 (protein family: MAPK3, MAPK1) destabilizes [this protein] by phosphorylation at Ser868 (ITRGEWQsEAQDTMK), Thr873 (WQSEAQDtMKTGSST).
  Evidence (PMID 37686242; Homo sapiens, HEK-293 cell): We found that, in addition to CaMKIIβ, also ERK1/2 is involved in the degradation pathway of GABAB receptors under physiological and ischemic conditions. In contrast to our previous view, CaMKIIβ does not appear to directly phosphorylate S867. Instead, the data support a mechanism in which CaMKIIβ activates ERK1/2, which then phosphorylates S867 and T872 in GABAB1.
- MAPK1 (Mitogen-activated protein kinase 1) destabilizes [this protein] by phosphorylation at Thr873 (WQSEAQDtMKTGSST), Ser868 (ITRGEWQsEAQDTMK).
  Evidence (PMID 37686242; Homo sapiens, HEK-293 cell): We found that, in addition to CaMKIIβ, also ERK1/2 is involved in the degradation pathway of GABAB receptors under physiological and ischemic conditions. In contrast to our previous view, CaMKIIβ does not appear to directly phosphorylate S867. Instead, the data support a mechanism in which CaMKIIβ activates ERK1/2, which then phosphorylates S867 and T872 in GABAB1.
- MAPK3 (Mitogen-activated protein kinase 3) destabilizes [this protein] by phosphorylation at Thr873 (WQSEAQDtMKTGSST), Ser868 (ITRGEWQsEAQDTMK).
  Evidence (PMID 37686242; Homo sapiens, HEK-293 cell): We found that, in addition to CaMKIIβ, also ERK1/2 is involved in the degradation pathway of GABAB receptors under physiological and ischemic conditions. In contrast to our previous view, CaMKIIβ does not appear to directly phosphorylate S867. Instead, the data support a mechanism in which CaMKIIβ activates ERK1/2, which then phosphorylates S867 and T872 in GABAB1.

Regulated entity: GABBR1
Identifier: Q9UBS5
Protein name: Gamma-aminobutyric acid type B receptor subunit 1